Tensile force promotes osteogenic differentiation via ephrinB2-EphB4 signaling pathway in orthodontic tooth movement
Tensile force promotes osteogenic differentiation via ephrinB2-EphB4 signaling pathway in orthodontic tooth movement. Hang Yu, et al. BMC Oral Health. 2025;25(NA). PMC11755856, F5

Schematic diagram of the TF, ephrinB2-EphB4 and ERK1/2 signaling pathways

Candidate Homo sapiens genes, from OCR of the figure and alias matching: EFNB2, EPHB4, MAPK3, MAPK1, RUNX2, SPP1, BGLAP
